MNXR165199: 2,4-dienoyl-CoA reductase [(2E)-enoyl-CoA-producing]

Reaction: NADP(+) + a 4-saturated (2E)-enoyl-CoA = a (2E,4E)-(5,6-saturated)-dienoyl-CoA + NADPH
Not balanced or not checked.
Compounds:
- NADP(+) (MNXM5; chebi:58349), C21H25N7O17P3, charge -3, SMILES NC(=O)C1=CC=C[N+]([C@@H]2O[C@H](COP(=O)([O-])OP(=O)([O-])OC[C@H]3O[C@@H](N4C=NC5=C4N=CN=C5N)[C@H](OP(=O)([O-])[O-])[C@@H]3O)[C@@H](O)[C@H]2O)=C1
- a 4-saturated (2E)-enoyl-CoA (MNXM728526; chebi:85097), C25H35N7O17P3S*, charge -4, SMILES [*]C/C=C/C(=O)SCCNC(=O)CCNC(=O)[C@H](O)C(C)(C)COP(=O)([O-])OP(=O)([O-])OC[C@H]1O[C@@H](N2C=NC3=C2N=CN=C3N)[C@H](O)[C@@H]1OP(=O)([O-])[O-]
- a (2E,4E)-(5,6-saturated)-dienoyl-CoA (MNXM729024; chebi:85111), C27H37N7O17P3S*, charge -4, SMILES [*]C/C=C/C=C/C(=O)SCCNC(=O)CCNC(=O)[C@H](O)C(C)(C)COP(=O)([O-])OP(=O)([O-])OC[C@H]1O[C@@H](N2C=NC3=C2N=CN=C3N)[C@H](O)[C@@H]1OP(=O)([O-])[O-]
- NADPH (MNXM738702; chebi:57783), C21H26N7O17P3, charge -4, SMILES NC(=O)C1=CN([C@@H]2O[C@H](COP(=O)([O-])OP(=O)([O-])OC[C@H]3O[C@@H](N4C=NC5=C4N=CN=C5N)[C@H](OP(=O)([O-])[O-])[C@@H]3O)[C@@H](O)[C@H]2O)C=CC1
EC numbers: 1.3.1.34 (2,4-dienoyl-CoA reductase [(2E)-enoyl-CoA-producing])

The same reaction in each source database:
- MetaCyc RXN-20994: a (2E)-2-enoyl-CoA + NADP+ <= a (2E,4E)-2,4-dienoyl-CoA + NADPH + H+
